Organism: Homo sapiens

Regulation collected from pathway and interaction resources:
CD163 (Scavenger receptor cysteine-rich type 1 protein M130) inhibits [this complex] [SIGNOR; PMID 11854029]

Intercellular roles and location: ecm, intracellular

Target: HBA1+HBB+HP
Identifier: complex of P00738_P68871_P69905